A KEGG ortholog group

Pathways:
  Cytokine-cytokine receptor interaction (map04060)
  NF-kappa B signaling pathway (map04064)
  Cell adhesion molecules (map04514)
  T cell receptor signaling pathway (map04660)
  Intestinal immune network for IgA production (map04672)
  Malaria (map05144)
  Toxoplasmosis (map05145)
  Asthma (map05310)
  Autoimmune thyroid disease (map05320)
  Systemic lupus erythematosus (map05322)
  Allograft rejection (map05330)
  Primary immunodeficiency (map05340)
  Viral myocarditis (map05416)
  Lipid and atherosclerosis (map05417)

Diseases:
  Immunodeficiency with hyper-IgM (H00086)

Functional classification:
  KEGG Orthology (KO) > Brite Hierarchies > Protein families: signaling and cellular processes > Cytokines and neuropeptides
  KEGG Orthology (KO) > Brite Hierarchies > Protein families: signaling and cellular processes > CD molecules
  Cytokines and neuropeptides > Cytokines > Tumor necrosis fators
  CD molecules > Proteins

This ortholog is tumor necrosis factor ligand superfamily member 5.
KEGG ortholog K03161
Symbol: TNFSF5, CD40L, CD154

Genes in model organisms:
  Homo sapiens (human): CD40LG
  Mus musculus (house mouse): Cd40lg
  Rattus norvegicus (rat): Cd40lg
  Danio rerio (zebrafish): cd40lg

Cross-references:
  GO: 0005174 0005164

References:
  Graf D et al. Cloning of TRAP, a ligand for CD40 on human T cells. Eur J Immunol 22:3191-4 (1992) PMID:1280226
  Furman MI et al. Release of soluble CD40L from platelets is regulated by glycoprotein IIb/IIIa and actin polymerization. J Am Coll Cardiol 43:2319-25 (2004) doi:10.1016/j.jacc.2003.12.055
